A biosynthetic gene cluster
Organism: Bacillus toyonensis (NCBI taxon 155322)
Biosynthetic class: ribosomal, RiPP
Locus: MT795152.1, positions 1-8391
Annotation: completeness unknown, quality questionable.

Genes, in cluster order
QTH19307.1 (194 aa, - strand): MarR family transcriptional regulator
QTH19308.1 (221 aa, - strand): YIP1 family membrane protein
QTH19309.1 (404 aa, - strand): ABC transporter permease
QTH19310.1 (226 aa, - strand): ABC transporter ATP-binding protein. predicted role: transport
QTH19311.1 (403 aa, - strand): RND family efflux transporter, MFP subunit. predicted role: transport
QTH19312.1 (68 aa, + strand): helix-turn-helix transcriptional regulator
QTH19313.1 (62 aa, + strand): putative membrane protein
QTH19314.1 (70 aa, + strand): toyonsin precursor
QTH19315.1 (215 aa, + strand): ABC transporter ATP-binding protein. predicted role: transport
QTH19316.1 (452 aa, + strand): putative membrane protein
QTH19317.1 (180 aa, - strand): MarR family transcriptional regulator

References: doi:10.1128/aem.00185-21

This cluster makes toyoncin (MIBiG BGC0002442).

Compounds
toyoncin: C364H555N91O95S3, 7817.0557 Da; SMILES O=C(NC(C(C)CC)C(NC(CC(N)=O)C(NC(C(O)C)C(NC(C)C(NC(CC1=CNC2=CC=CC=C12)C(NC(CCCCN)C(NC(C(C)CC)C(NC(C(C)CC)C(NC(CCCCN)C(NC(C)C(NC(CC(C)C)C(NC(CCC(N)=O)C(NC(CCCCN)C(NC(CC3=CC=C(C=C3)O)C(NCC(NC(C(O)C)C(NC(CCCCN)C(NC(C)C(NC(CC4=CC=C(C=C4)O)C(NC(CC(N)=O)C(NC(C(C)C)C(NC(C(C)CC)C(NC(CCCCN)C(NC(CCCCN)C(NCC(NCC(NC(CCC(N)=O)C(NC(C)C(NC(CCSC)C(NC(CC5=CC=C(C=C5)O)C(NC(CC(O)=O)C(NC(CO)C(NC(CC6=CC=CC=C6)C(NC(CCSC)C(NC(C)C(NC(C)C(NC(CCCCN)C(NC(C)C(NC(CCCCN)C(NCC(NC(CC7=CNC8=CC=CC=C78)C(NC(C(O)C)C(NC(CC9=CNC=N9)C(NC(C)C(NC(C)C(NC(CC%10=CNC%11=CC=CC=C%10%11)C(NC(CC%12=CNC%13=CC=CC=C%12%13)C(NC(CC(C)C)C(NC(C(C)C)C(NC(CCC(O)=O)C(NC(CC%14=CNC=N%14)C(NCC(NC(CO)C(NC(C(O)C)C(NC(CC(C)C)C(NCC(NC(C(O)C)C(NC(CC%15=CC=CC=C%15)C(NC(CC%16=CC=C(C=C%16)O)C(NC(CC(O)=O)C(NC(CC(C)C)C(NC(CC(C)C)C(NC(CCCCN)C(NC(C)C(NC(C)C(NCC(NC(CC(C)C)C(NC(C(C)CC)C(NC(CC(O)=O)C(O)=O)=O)=O)=O)=O)=O)=O)=O)=O)=O)=O)=O)=O)=O)=O)=O)=O)=O)=O)=O)=O)=O)=O)=O)=O)=O)=O)=O)=O)=O)=O)=O)=O)=O)=O)=O)=O)=O)=O)=O)=O)=O)=O)=O)=O)=O)=O)=O)=O)=O)=O)=O)=O)=O)=O)=O)=O)=O)=O)=O)=O)=O)=O)=O)=O)=O)=O)=O)=O)C(CCSC)NC([H])=O; bioactivity: Antibiotic (antibacterial); structure evidence: Mass spectrometry [doi:10.1128/aem.00185-21]